Regulon: LexA regulon
Organism: Brucella melitensis 16M
Source: RegPrecise 3
Regulator type: Transcription factor
Regulation mode: repressor
Size: 16 genes in 12 operons
Method: comparative genomics reconstruction; positions are relative to the first gene's start codon
Biological process: SOS response
Effector: DNA damage
Regulator family: LexA
Regulator locus tag: BMEI0840
Regulog: LexA - Rhizobiales

Regulated operons:
- lexA. Sites: GAACAAGACTGGAAC at -71 (score 1.7); GTTCTGGTTTTGTTT at -45 (score 5.2). Genes: lexA (BMEI0840): SOS-response repressor and protease LexA (EC 3.4.21.88).
- uvrA. Site: GTTCGATATTTGTTC at -156 (score 5). Genes: uvrA (BMEI0878): Excinuclease ABC subunit A.
- PF04055. Site: GTTCTTGATTTGTTC at -85 (score 5.7). Genes: PF04055 (BMEI1541): Radical SAM domain protein.
- parE. Site: GAACGTAAAGCGAAC at -143 (score 1). Genes: parE (BMEII0676): Topoisomerase IV subunit B (EC 5.99.1.-).
- rmuC. Site: GTTCCTGTTTTGATC at -251 (score 5.2). Genes: rmuC (BMEII0263): DNA recombination protein RmuC.
- mgpS. Site: GAACAAATACAGAAA at -220 (score -0). Genes: mgpS (BMEI0275): ATP-dependent helicase.
- recA. Sites: GAACAAGAATGGAAC at -138 (score 1.7); GAACAAAACAGATAC at -73 (score 0.5). Genes: recA (BMEI0787): Recombinase A.
- imuA-imuB-dnaE2. Site: GAACATAAAGTGAAC at -66 (score 1.4). Genes: imuA (BMEI1874): Predicted RecA/RadA recombinase; imuB (BMEI1875): DNA polymerase-like protein PA0670; dnaE2 (BMEI1876): DNA polymerase III alpha subunit (EC 2.7.7.7).
- greA. Site: GTTTTCTTTTTGTGT at -149 (score 4.3). Genes: greA (BMEI0508): Transcription elongation factor GreA.
- dinP. Site: GTTCCTTTTATGTTC at -35 (score 5.1). Genes: dinP (BMEII0656): DNA polymerase IV (EC 2.7.7.7).
- ruvC-ruvA-ruvB. Site: GTTTCTCTTTTGTTC at -60 (score 5.1). Genes: ruvC (BMEI0332): Crossover junction endodeoxyribonuclease RuvC (EC 3.1.22.4); ruvA (BMEI0333): Holliday junction DNA helicase RuvA; ruvB (BMEI0334): Holliday junction DNA helicase RuvB.
- ssb. Site: GAACAAAACAGGAAC at -202 (score 0.9). Genes: ssb (BMEI0880): Single-stranded DNA-binding protein.
